Organism: Escherichia coli O8 (strain IAI1)

Member: Anaerobic nitric oxide reductase transcription regulator NorR, gene norR (ECIAI1_2801), UniProt B7M9E6
  Function: Required for the expression of anaerobic nitric oxide (NO) reductase, acts as a transcriptional activator for at least the norVW operon. Activation also requires sigma-54.
  Evidence for the pathway: by sequence model
Member: Nitric oxide reductase FlRd-NAD(+) reductase, gene norW (ECIAI1_2803), UniProt B7M9E8, EC 1.18.1.-
  2 reduced [nitric oxide reductase rubredoxin domain] + NAD(+) + H(+) = 2 oxidized [nitric oxide reductase rubredoxin domain] + NADH [RHEA:42960]
  Cofactors: FAD
  Location: Cytoplasm
  Evidence for the pathway: by sequence model

Pathway: nitric oxide reduction (nitrogen metabolism) in Escherichia coli O8 (strain IAI1).
